edn3b (ZFIN:ZDB-GENE-090313-235)
GO-CAM causal activity model. Organism: Danio rerio.

Annotated activities:
- edn3b acts causally upstream of or within pigment cell development [mutant phenotype: PMID 24857848]
- edn3b acts causally upstream of or within melanocyte differentiation [mutant phenotype: PMID 28181494]